Curated chemical-gene interactions, Comparative Toxicogenomics Database
Organism: Rattus norvegicus

The compound results in increased expression of mRNA:
- Bax, Bbc3, Bik, Casp12, Cdkn1a, Gtse1, Il24, Mcm3, Naip5, Phlda3, Plk2, Rprm, Tgfb2, Ubd (PMID 23208426)
- Anxa2, Cald1, Hsp90aa1, Pola1, Rpl19, Rps13, Rps15 (PMID 10854235)
- Ccnd1, Cd44, Fosl1, Jun, Myc, Ptprz1 (PMID 18055543)
- Hmox1, Il6 (PMID 19490752)
- Cd47 (PMID 9119739)
- Pck1 (PMID 16960379)
- Ssrp1 (PMID 8844983)
- Tgfa (PMID 8340253)

The compound results in increased expression of protein:
- Ccnd1, Cd44, Fosl1, Jun, Myc, Ptprz1 (PMID 18055543)
- Canx, Ppia (PMID 16908007)
- Nos2, Ptgs2 (PMID 23194824)
- Col1a1 (PMID 11159895)
- Tgfa (PMID 8340253)
- Txn1 (PMID 15834431)

The compound results in decreased activity of protein:
- Cat, Gsr (PMID 15198074)
- G6pd (PMID 9667754)

The compound results in decreased expression of mRNA:
- Chrm1, Chrm2 (PMID 19490752)
- Ptprb (PMID 10854235)

The compound results in increased activity of protein:
- Odc1 (PMID 15949125)

The compound results in decreased expression of protein:
- Txnip (PMID 15834431)

The compound results in increased methylation of promoter:
- Txnip (PMID 15834431)

Interactions in context:
- [the compound co-treated with Diethylnitrosamine] results in decreased cleavage of and results in decreased expression of CASP3 protein (PMID 21907755)
- [the compound co-treated with Diethylnitrosamine] results in decreased expression of CASP3 mRNA (PMID 21907755)
- geraniol inhibits the reaction [[the compound co-treated with Diethylnitrosamine] results in decreased cleavage of and results in decreased expression of CASP3 protein] (PMID 21907755)
- geraniol inhibits the reaction [[the compound co-treated with Diethylnitrosamine] results in decreased expression of CASP3 mRNA] (PMID 21907755)
- [the compound co-treated with Diethylnitrosamine] results in decreased cleavage of and results in decreased expression of CASP8 protein (PMID 21907755)
- [the compound co-treated with Diethylnitrosamine] results in decreased expression of CASP8 mRNA (PMID 21907755)
- geraniol inhibits the reaction [[the compound co-treated with Diethylnitrosamine] results in decreased cleavage of and results in decreased expression of CASP8 protein] (PMID 21907755)
- geraniol inhibits the reaction [[the compound co-treated with Diethylnitrosamine] results in decreased expression of CASP8 mRNA] (PMID 21907755)
- [the compound co-treated with Diethylnitrosamine] results in decreased cleavage of and results in decreased expression of CASP9 protein (PMID 21907755)
- [the compound co-treated with Diethylnitrosamine] results in decreased expression of CASP9 mRNA (PMID 21907755)
- geraniol inhibits the reaction [[the compound co-treated with Diethylnitrosamine] results in decreased cleavage of and results in decreased expression of CASP9 protein] (PMID 21907755)
- geraniol inhibits the reaction [[the compound co-treated with Diethylnitrosamine] results in decreased expression of CASP9 mRNA] (PMID 21907755)
- chrysin inhibits the reaction [the compound results in decreased activity of CAT protein] (PMID 23194824)
- [Diethylnitrosamine co-treated with the compound] results in decreased activity of CAT protein (PMID 30098279)
- geraniol inhibits the reaction [the compound results in decreased activity of CAT protein] (PMID 21907755)
- Hesperidin inhibits the reaction [[Diethylnitrosamine co-treated with the compound] results in decreased activity of CAT protein] (PMID 30098279)
- Quercetin inhibits the reaction [the compound results in decreased activity of CAT protein] (PMID 15198074)
- ethylisopropylamiloride inhibits the reaction [the compound results in increased expression of COL1A1 protein] (PMID 11159895)
- CYGB protein inhibits the reaction [[the compound co-treated with Arachidonic Acid] results in increased expression of TGFB1 mRNA] (PMID 16581302)
- CYGB protein inhibits the reaction [[the compound co-treated with Arachidonic Acid] results in increased expression of TIMP1 mRNA] (PMID 16581302)
- CYGB protein results in decreased susceptibility to [the compound co-treated with Arachidonic Acid] (PMID 16581302)
- [Diethylnitrosamine co-treated with the compound] results in decreased activity of GSR protein (PMID 30098279)
- Hesperidin inhibits the reaction [[Diethylnitrosamine co-treated with the compound] results in decreased activity of GSR protein] (PMID 30098279)
- Quercetin inhibits the reaction [the compound results in decreased activity of GSR protein] (PMID 15198074)
- [Diethylnitrosamine co-treated with the compound] results in increased secretion of HAVCR1 protein (PMID 30098279)
- [the compound co-treated with Diethylnitrosamine] results in increased expression of HAVCR1 mRNA (PMID 21907755)
- [the compound co-treated with Diethylnitrosamine] results in increased expression of HAVCR1 protein (PMID 21907755)
- geraniol inhibits the reaction [[the compound co-treated with Diethylnitrosamine] results in increased expression of HAVCR1 mRNA] (PMID 21907755)
- geraniol inhibits the reaction [[the compound co-treated with Diethylnitrosamine] results in increased expression of HAVCR1 protein] (PMID 21907755)
- Hesperidin inhibits the reaction [[Diethylnitrosamine co-treated with the compound] results in increased secretion of HAVCR1 protein] (PMID 30098279)
- chrysin inhibits the reaction [[Diethylnitrosamine co-treated with the compound] results in increased expression of IL6 protein] (PMID 23194824)
- [Diethylnitrosamine co-treated with the compound] results in increased expression of IL6 protein (PMID 23194824)
- [the compound co-treated with Diethylnitrosamine] results in increased expression of NFKB1 mRNA (PMID 21907755)
- geraniol inhibits the reaction [[the compound co-treated with Diethylnitrosamine] results in increased expression of NFKB1 mRNA] (PMID 21907755)
- chrysin inhibits the reaction [[Diethylnitrosamine co-treated with the compound] results in increased expression of NOS2 protein] (PMID 23194824)
- chrysin inhibits the reaction [the compound results in increased expression of NOS2 protein] (PMID 23194824)
- [Diethylnitrosamine co-treated with the compound] results in increased expression of NOS2 protein (PMID 23194824)
- the compound promotes the reaction [lipopolysaccharide, E coli O55-B5 results in increased expression of NOS2 mRNA] (PMID 11746204)
- the compound promotes the reaction [Lipopolysaccharides results in increased expression of NOS2 mRNA] (PMID 11746204)
- Active Hexose Correlated Compound inhibits the reaction [[the compound results in increased abundance of Hydroxyl Radical] which results in increased activity of ODC1 protein] (PMID 14623030)
- [the compound results in increased abundance of Hydroxyl Radical] which results in increased activity of ODC1 protein (PMID 14623030)
- Vitamin E inhibits the reaction [the compound results in increased activity of ODC1 protein] (PMID 15949125)
- chrysin inhibits the reaction [[Diethylnitrosamine co-treated with the compound] results in increased expression of PCNA protein] (PMID 23194824)
- [Diethylnitrosamine co-treated with the compound] results in increased expression of PCNA protein (PMID 23194824)
- [the compound co-treated with Diethylnitrosamine] results in increased expression of PCNA mRNA (PMID 21907755)
- [the compound co-treated with Diethylnitrosamine] results in increased expression of PCNA protein (PMID 21907755)
- geraniol inhibits the reaction [[the compound co-treated with Diethylnitrosamine] results in increased expression of PCNA mRNA] (PMID 21907755)
- geraniol inhibits the reaction [[the compound co-treated with Diethylnitrosamine] results in increased expression of PCNA protein] (PMID 21907755)
- chrysin inhibits the reaction [[Diethylnitrosamine co-treated with the compound] results in increased expression of PTGS2 protein] (PMID 23194824)
- chrysin inhibits the reaction [the compound results in increased expression of PTGS2 protein] (PMID 23194824)
- [Diethylnitrosamine co-treated with the compound] results in increased expression of PTGS2 protein (PMID 23194824, 30098279)
- Hesperidin inhibits the reaction [[Diethylnitrosamine co-treated with the compound] results in increased expression of PTGS2 protein] (PMID 30098279)
- chrysin inhibits the reaction [[Diethylnitrosamine co-treated with the compound] results in increased localization of RELA protein] (PMID 23194824)
- [Diethylnitrosamine co-treated with the compound] results in increased localization of RELA protein (PMID 23194824)
- the compound inhibits the reaction [Dimethylnitrosamine results in decreased expression of SOD1 protein] (PMID 15842777)
- [the compound co-treated with Arachidonic Acid] results in increased expression of TGFB1 mRNA (PMID 16581302)
- [the compound co-treated with Arachidonic Acid] results in increased expression of TIMP1 mRNA (PMID 16581302)
- chrysin inhibits the reaction [[Diethylnitrosamine co-treated with the compound] results in increased expression of TNF protein] (PMID 23194824)
- [Diethylnitrosamine co-treated with the compound] results in increased expression of TNF protein (PMID 23194824)
- [the compound co-treated with Diethylnitrosamine] results in increased expression of TP53 mRNA (PMID 21907755)
- [the compound co-treated with Diethylnitrosamine] results in increased expression of TP53 protein (PMID 21907755)
- geraniol inhibits the reaction [[the compound co-treated with Diethylnitrosamine] results in increased expression of TP53 mRNA] (PMID 21907755)
- geraniol inhibits the reaction [[the compound co-treated with Diethylnitrosamine] results in increased expression of TP53 protein] (PMID 21907755)

Effects on cell and tissue processes:
- the compound results in increased apoptotic process, in Kidney (PMID 9192818)
- Vitamin E inhibits the reaction [the compound results in increased apoptotic process], in Kidney (PMID 9192818)
- the compound results in increased cell population proliferation, in Liver (PMID 15949125)
- the compound results in increased cell population proliferation, in Kidney Tubules (PMID 9879822)
- Vitamin E inhibits the reaction [the compound results in increased cell population proliferation], in Liver (PMID 15949125)
- [Diethylnitrosamine co-treated with the compound] results in decreased creatinine metabolic process, in Serum (PMID 30098279)
- [[Diethylnitrosamine co-treated with the compound] results in decreased creatinine metabolic process] which results in increased abundance of Creatinine, in Serum (PMID 30098279)
- Hesperidin inhibits the reaction [[Diethylnitrosamine co-treated with the compound] results in decreased creatinine metabolic process], in Serum (PMID 30098279)
- Hesperidin inhibits the reaction [[[Diethylnitrosamine co-treated with the compound] results in decreased creatinine metabolic process] which results in increased abundance of Creatinine], in Serum (PMID 30098279)
- the compound results in decreased glutathione biosynthetic process, in Kidney (PMID 15198074)
- Quercetin inhibits the reaction [the compound results in decreased glutathione biosynthetic process], in Kidney (PMID 15198074)
- [Diethylnitrosamine co-treated with the compound] results in increased glutathione metabolic process, in Kidney (PMID 30098279)
- [[Diethylnitrosamine co-treated with the compound] results in increased glutathione metabolic process] which results in decreased abundance of Glutathione, in Kidney (PMID 30098279)
- Hesperidin inhibits the reaction [[Diethylnitrosamine co-treated with the compound] results in increased glutathione metabolic process], in Kidney (PMID 30098279)
- Hesperidin inhibits the reaction [[[Diethylnitrosamine co-treated with the compound] results in increased glutathione metabolic process] which results in decreased abundance of Glutathione], in Kidney (PMID 30098279)
- [Diethylnitrosamine co-treated with the compound] results in increased leukocyte chemotaxis involved in inflammatory response, in Kidney (PMID 30098279)
- Hesperidin inhibits the reaction [[Diethylnitrosamine co-treated with the compound] results in increased leukocyte chemotaxis involved in inflammatory response], in Kidney (PMID 30098279)
- the compound results in increased lipid catabolic process, in Kidney (PMID 15198074)
- Quercetin inhibits the reaction [the compound results in increased lipid catabolic process], in Kidney (PMID 15198074)
- [Diethylnitrosamine co-treated with the compound] results in increased lipid oxidation, in Kidney (PMID 30098279)
- [[Diethylnitrosamine co-treated with the compound] results in increased lipid oxidation] which results in increased abundance of Malondialdehyde, in Kidney (PMID 30098279)
- Hesperidin inhibits the reaction [[Diethylnitrosamine co-treated with the compound] results in increased lipid oxidation], in Kidney (PMID 30098279)
- Hesperidin inhibits the reaction [[[Diethylnitrosamine co-treated with the compound] results in increased lipid oxidation] which results in increased abundance of Malondialdehyde], in Kidney (PMID 30098279)
- Active Hexose Correlated Compound inhibits the reaction [[the compound results in increased abundance of Hydroxyl Radical] which results in increased membrane lipid catabolic process], in Serum (PMID 14623030)
- [the compound results in increased abundance of Hydroxyl Radical] which results in increased membrane lipid catabolic process, in Serum (PMID 14623030)
- the compound results in increased membrane lipid catabolic process, in Kidney (PMID 9192818)
- the compound results in increased membrane lipid catabolic process, in Kidney Tubules, Proximal (PMID 3353995)
- the compound results in increased membrane lipid catabolic process, in Liver, Microsomes (PMID 15949125)
- Vitamin E inhibits the reaction [the compound results in increased membrane lipid catabolic process], in Kidney (PMID 9192818)
- Vitamin E inhibits the reaction [the compound results in increased membrane lipid catabolic process], in Kidney Tubules, Proximal (PMID 3353995)
- Vitamin E inhibits the reaction [the compound results in increased membrane lipid catabolic process], in Liver, Microsomes (PMID 15949125)
- [Diethylnitrosamine co-treated with the compound] results in increased negative regulation of glutathione peroxidase activity, in Kidney (PMID 30098279)
- Hesperidin inhibits the reaction [[Diethylnitrosamine co-treated with the compound] results in increased negative regulation of glutathione peroxidase activity], in Kidney (PMID 30098279)
- [Diethylnitrosamine co-treated with the compound] results in increased negative regulation of superoxide dismutase activity, in Kidney (PMID 30098279)
- Hesperidin inhibits the reaction [[Diethylnitrosamine co-treated with the compound] results in increased negative regulation of superoxide dismutase activity], in Kidney (PMID 30098279)
- [Diethylnitrosamine co-treated with the compound] results in increased positive regulation of prostaglandin secretion, in Serum (PMID 30098279)
- [[Diethylnitrosamine co-treated with the compound] results in increased positive regulation of prostaglandin secretion] which results in increased secretion of Dinoprostone, in Serum (PMID 30098279)
- Hesperidin inhibits the reaction [[Diethylnitrosamine co-treated with the compound] results in increased positive regulation of prostaglandin secretion], in Serum (PMID 30098279)
- Hesperidin inhibits the reaction [[[Diethylnitrosamine co-treated with the compound] results in increased positive regulation of prostaglandin secretion] which results in increased secretion of Dinoprostone], in Serum (PMID 30098279)
- the compound results in increased reactive oxygen species biosynthetic process, in Kidney (PMID 15198074)
- the compound results in increased response to oxidative stress, in Liver (PMID 15949125)
- the compound results in decreased superoxide dismutase activity, in Kidney (PMID 15198074)
- Quercetin inhibits the reaction [the compound results in decreased superoxide dismutase activity], in Kidney (PMID 15198074)
- [Diethylnitrosamine co-treated with the compound] results in decreased urate metabolic process, in Serum (PMID 30098279)
- [[Diethylnitrosamine co-treated with the compound] results in decreased urate metabolic process] which results in increased abundance of Urea, in Serum (PMID 30098279)
- Hesperidin inhibits the reaction [[Diethylnitrosamine co-treated with the compound] results in decreased urate metabolic process], in Serum (PMID 30098279)
- Hesperidin inhibits the reaction [[[Diethylnitrosamine co-treated with the compound] results in decreased urate metabolic process] which results in increased abundance of Urea], in Serum (PMID 30098279)

Compound: ferric nitrilotriacetate (MeSH C020326)
